IFNA10 (Homo sapiens): relations recorded in Comparative Toxicogenomics Database

IFNA10 is affected by Selenium [PMID 19244175]; aflatoxin B1 [PMID 27153756]; crocidolite asbestos [PMID 24160326]; perfluorohexanesulfonic acid [PMID 25812627]; perfluorononanoic acid [PMID 25812627]; perfluorooctane-1-sulfonic acid [PMID 25812627]; protein kinase inhibitor [PMID 28003376].